The tricarboxylic acid cycle

Organism: Gallus gallus
Source: Reactome R-GGA-372987; GO: tricarboxylic acid cycle (GO:0006099)

The reactions of the tricarboxylic acid (TCA cycle) mediate the complete oxidation of two carbon atoms from acetyl CoA, derived from catabolism of glucose and long chain fatty acids, to CO2, and the generation of NADH + H+ and FADH2. Carbon skeletons derived from catabolism of amino acids enter the TCA cycle as oxaloacetate, 2-oxoglutarate, and succinyl CoA. The TCA cycle thus plays a central role in the generation of energy by catabolism of energy-rich molecules from the diet, but also plays a critical role in the interconversions of metabolic intermediates needed to maintain pools of amino acids and other metabolites at physiological levels.

Part of: Metabolism

Steps, following the curated links (steps without a link are placed after those that make their inputs), forming a cycle whose starting point here is arbitrary:

Step 1: acetyl-CoA + H2O + oxaloacetate => citrate + CoA
Ac-CoA + H2O + OA -> CoA + Citrate
Compartment: mitochondrial matrix
Enzyme or catalyst: citrate synthase dimer, obsolete citrate (Si)-synthase activity (EC 2.3.3.1)
Mitochondrial citrate synthase catalyzes the reaction of acetyl-CoA, H2O, and oxaloacetate to form citrate and CoA. The active enzyme is a homodimer (Liao et al. 1991).
Where:
  Ac-CoA = acetyl-CoA(4-)
  OA = oxaloacetate(2-)
  CoA = coenzyme A(4-)
  citrate synthase dimer = complex of 2 CS monomer
References, PMID: 2043641
Follows, from another pathway: pyruvate + CoASH + NAD+ => acetylCoA + CO2 + NADH + H+ (in Pyruvate metabolism)
Next: step 2

Step 2: citrate <=> isocitrate
Citrate -> ISCIT
Compartment: mitochondrial matrix
Enzyme or catalyst: ACO2, aconitate hydratase activity (EC 4.2.1.3)
Mitochondrial aconitase catalyzes the reversible isomerization of citrate to form isocitrate (Shimogiri et al. 2002).
Where:
  ISCIT = D-threo-isocitrate(3-)
References, PMID: 12139513
Next: step 3

Step 3: isocitrate + NAD+ => 2-oxoglutarate (alpha-ketoglutarate) + CO2 + NADH + H+
NAD + ISCIT -> NADH + H+ + 2OG + CO2
Compartment: mitochondrial matrix
Enzyme or catalyst: IDH3-like (Unknown), isocitrate dehydrogenase (NAD+) activity (EC 1.1.1.41)
Mitochondrial isocitrate dehydrogenase (IDH3-like) catalyzes the reaction of isocitrate and NAD+ to form 2-oxoglutarate (alpha-ketoglutarate), CO2, and NADH + H+. No chicken enzyme capable of catalyzing this reaction has been identified, although an open reading frame capable of encoding a protein closely similar to authentic human mitochondrial isocitrate dehydrogenase (IDH3) has been identified computationally in the ENSEMBL chicken gene set. This reaction is inferred from its human counterpart.
Where:
  2OG = 2-oxoglutarate(2-)
Next: step 4

Step 4: 2-oxoglutarate (alpha-ketoglutarate) + CoASH + NAD+ => succinylCoA + CO2 + NADH + H+
NAD + CoA + 2OG -> SUCC-CoA + NADH + H+ + CO2
Compartment: mitochondrial matrix
Enzyme or catalyst: 2-oxoglutarate dehydrogenase complex, dihydrolipoyl dehydrogenase (NADH) activity (EC 1.8.1.4)
Mitochondrial 2-oxoglutarate (alpha-ketoglutarate) dehydrogenase complex catalyzes the reaction of 2-oxoglutarate, CoASH, and NAD+ to form succinylCoA, CO2, and NADH + H+. No chicken enzyme complex capable of catalyzing this reaction has been identified, although open reading frames capable of encoding proteins closely similar to each of the three authentic human 2-oxoglutarate dehydrogenase E1, E2, and E3 subunits have been identified computationally in the ENSEMBL chicken gene set. This reaction is inferred from its human counterpart.
Where:
  SUCC-CoA = succinyl-CoA(5-)
  2-oxoglutarate dehydrogenase complex = complex of DLD (Unknown), DLST (Unknown), OGDH-like
  OGDH-like = any of OGDHL (Unknown), DHTKD1 (Unknown)
Next: step 5, step 6

Step 5: succinylCoA + ADP + Pi <=> succinate + CoASH + ATP
SUCC-CoA + ADP + Pi -> SUCCA + ATP + CoA
Compartment: mitochondrial matrix
Enzyme or catalyst: succinyl-CoA synthetase dimer, ADP-forming, succinate-CoA ligase (ADP-forming) activity (EC 6.2.1.5)
Mitochondrial succinyl-CoA synthetase catalyzes the reversible reaction of succinylCoA, ADP, and orthophosphate to form succinate, CoASH, and ATP. The enzyme is a heterodimer consisting of an alpha chain and a beta chain that determines whether the reaction involves adenine nucleotides (as here) or guanine nucleotides. The biochemical properties of the chicken enzyme have been studied in detail (Hamilton and Ottaway 1981) but the genes encoding its component proteins have not been cloned. The molecular properties of these proteins are inferred from those of their pigeon homologues (Johnson et al. 1998).
Where:
  SUCCA = succinate(2-)
  succinyl-CoA synthetase dimer, ADP-forming = complex of succinyl-CoA synthetase, alpha chain, SUCLA1-like
  SUCLA1-like = any of SUCLG2 (Unknown), SUCLA2 (Unknown)
References, PMID: 9765290, 7227517
Next: step 7

Step 6: succinylCoA + GDP + Pi <=> succinate + CoASH + GTP
SUCC-CoA + Pi + GDP -> SUCCA + GTP + CoA
Compartment: mitochondrial matrix
Enzyme or catalyst: succinyl-CoA synthetase dimer, GDP-forming, succinate-CoA ligase (GDP-forming) activity (EC 6.2.1.4)
Mitochondrial succinyl-CoA synthetase catalyzes the reversible reaction of succinylCoA, GDP, and orthophosphate to form succinate, CoASH, and GTP. The enzyme is a heterodimer consisting of an alpha chain and a beta chain that determines whether the reaction involves adenine nucleotides or guanine nucleotides (as here). The biochemical properties of the chicken enzyme have been studied in detail (Hamilton and Ottaway 1981) but the genes encoding its component proteins have not been cloned. The molecular properties of these proteins are inferred from those of their pigeon homologues (Johnson et al. 1998).
Where:
  succinyl-CoA synthetase dimer, GDP-forming = complex of succinyl-CoA synthetase, betaG chain, succinyl-CoA synthetase, alpha chain
References, PMID: 9765290, 7227517
Next: step 7

Step 7: succinate + FAD <=> fumarate + FADH2
SUCCA [mitochondrial matrix] + FAD [mitochondrial inner membrane] -> FUMA [mitochondrial matrix] + FADH2 [mitochondrial inner membrane]
Enzyme or catalyst: succinate dehydrogenase complex [mitochondrial inner membrane], succinate dehydrogenase (quinone) activity (EC 1.3.5.1)
The SDH (succinate dehydrogenase) complex, embedded in the inner mitochondrial membrane, catalyzes the reversible oxidation of succinate to fumarate, coupled to the reduction of SDH-associated FAD to FADH2. No chicken enzyme capable of catalyzing this reaction has been characterized, although open reading frames capable of encoding three of the four proteins predicted from characterization of authentic human mitochondrial succinate dehydrogenase has been identified computationally in the ENSEMBL chicken gene set or in large-scale screens of cDNA clones. This reaction is inferred from its human counterpart.
Where:
  FUMA = fumarate(2-)
  succinate dehydrogenase complex = complex of SDHA, SDHD (Unknown), SDHB, succinate dehydrogenase complex, subunit C
Next: step 8

Step 8: fumarate + H2O <=> malate
FUMA + H2O -> MAL
Compartment: mitochondrial matrix
Enzyme or catalyst: FH (Unknown), fumarate hydratase activity (EC 4.2.1.2)
Mitochondrial FH (fumarate hydratase) catalyzes the reversible reaction of fumarate and H2O to form malate. No chicken enzyme capable of catalyzing this reaction has been identified, although an open reading frame capable of encoding a protein closely similar to authentic human mitochondrial FH has been identified computationally in the ENSEMBL chicken gene set. This reaction is inferred from its human counterpart.
Where:
  MAL = (S)-malate(2-)
Next: step 9

Step 9: malate + NAD+ <=> oxaloacetate + NADH + H+
NAD + MAL -> NADH + OA + H+
Compartment: mitochondrial matrix
Enzyme or catalyst: MDH2, L-malate dehydrogenase (NAD+) activity (EC 1.1.1.37)
MDH2 (mitochondrial malate dehydrogenase) catalyzes the reversible reaction of malate and NAD+ to form oxaloacetate and NADH + H+. No chicken enzyme capable of catalyzing this reaction has been identified, although an open reading frame capable of encoding a protein closely similar to authentic human mitochondrial malate dehydrogenase (MDH2) has been identified computationally in the ENSEMBL chicken gene set. This reaction is inferred from its human counterpart.
Next: step 1

Step 10: malate <=> fumarate + H2O
MAL -> FUMA + H2O
Compartment: mitochondrial matrix
Enzyme or catalyst: FH (Unknown), fumarate hydratase activity (EC 4.2.1.2)
Mitochondrial FH (fumarate hydratase) catalyzes the reversible reaction of malate to form fumarate and H2O. No chicken enzyme capable of catalyzing this reaction has been identified, although an open reading frame capable of encoding a protein closely similar to authentic human mitochondrial FH has been identified computationally in the ENSEMBL chicken gene set. This reaction is inferred from its human counterpart (Sudarshan et al.2007, Tomnlinson et al. 2002).
References, PMID: 17211469, 11865300

Step 11: fumarate + FADH2 <=> succinate + FAD
FUMA [mitochondrial matrix] + FADH2 [mitochondrial inner membrane] -> SUCCA [mitochondrial matrix] + FAD [mitochondrial inner membrane]
Enzyme or catalyst: succinate dehydrogenase complex [mitochondrial inner membrane], succinate dehydrogenase (quinone) activity (EC 1.3.5.1)
The SDH (succinate dehydrogenase) complex, embedded in the inner mitochondrial membrane, catalyzes the reversible reduction of fumarate to succinate, coupled to the oxidation of SDH-associated FADH2 to FADH. No chicken enzyme capable of catalyzing this reaction has been characterized, although open reading frames capable of encoding three of the four proteins predicted from characterization of authentic human mitochondrial succinate dehydrogenase has been identified computationally in the ENSEMBL chicken gene set or in large-scale screens of cDNA clones. This reaction is inferred from its human counterpart.

Step 12: succinate + CoASH + ATP <=> succinylCoA + ADP + Pi
SUCCA + ATP + CoA -> SUCC-CoA + ADP + Pi
Compartment: mitochondrial matrix
Enzyme or catalyst: succinyl-CoA synthetase dimer, ADP-forming, succinate-CoA ligase (ADP-forming) activity (EC 6.2.1.5)
Mitochondrial succinyl-CoA synthetase catalyzes the reversible reaction of succinate, CoASH, and ATP to form succinylCoA, ADP, and orthophosphate. The enzyme is a heterodimer consisting of an alpha chain and a beta chain that determines whether the reaction involves adenine nucleotides (as here) or guanine nucleotides. The biochemical properties of the chicken enzyme have been studied in detail (Hamilton and Ottaway 1981) but the genes encoding its component proteins have not been cloned. The molecular properties of these proteins are inferred from those of their pigeon homologues (Johnson et al. 1998).
References, PMID: 9765290, 7227517

Step 13: succinate + CoASH + GTP <=> succinylCoA + GDP + Pi
SUCCA + GTP + CoA -> SUCC-CoA + Pi + GDP
Compartment: mitochondrial matrix
Enzyme or catalyst: succinyl-CoA synthetase dimer, GDP-forming, succinate-CoA ligase (GDP-forming) activity (EC 6.2.1.4)
Mitochondrial succinyl-CoA synthetase catalyzes the reversible reaction of succinate, CoASH, and GTP to form succinylCoA, GDP, and orthophosphate. The enzyme is a heterodimer consisting of an alpha chain and a beta chain that determines whether the reaction involves adenine nucleotides or guanine nucleotides (as here). The biochemical properties of the chicken enzyme have been studied in detail (Hamilton and Ottaway 1981) but the genes encoding its component proteins have not been cloned. The molecular properties of these proteins are inferred from those of their pigeon homologues (Johnson et al. 1998).
References, PMID: 9765290, 7227517

Step 14: isocitrate <=> citrate
ISCIT -> Citrate
Compartment: mitochondrial matrix
Enzyme or catalyst: ACO2, aconitate hydratase activity (EC 4.2.1.3)
Mitochondrial aconitase catalyzes the reversible isomerization of isocitrate to form citrate (Shimogiri et al. 2002).
References, PMID: 12139513

Genes (6): ACO2, CS, MDH2, SDHA, SDHB, Unknown